Il13ra1: innate immunity interactions
Curated in InnateDB. Organism: Mus musculus.

Il13ra1 interacts with Il4ra (physical association). coimmunoprecipitation, PMID 10409622
Il13ra1 interacts with Jak1 (physical association). coimmunoprecipitation, PMID 10409622
Il13ra1 interacts with Stat3 (physical association). anti tag coimmunoprecipitation, PMID 10409622
Il13ra1 interacts with Tyk2 (physical association). coimmunoprecipitation, PMID 10409622
Phosphorylation of Il13ra1 by Tyk2 (phosphorylation reaction; Tyk2 as enzyme, Il13ra1 as enzyme target). protein kinase assay, PMID 10409622
Phosphorylation of Il13ra1 by Jak3 (phosphorylation reaction; Jak3 as enzyme, Il13ra1 as enzyme target). protein kinase assay, PMID 10409622
Phosphorylation of Il13ra1 by Jak1 (phosphorylation reaction; Jak1 as enzyme, Il13ra1 as enzyme target). protein kinase assay, PMID 10409622